Glycerophospholipid metabolism in Wolbachia sp. subsp. Drosophila simulans (strain wRi)

Class: Membrane lipid metabolism

Member: Glycerol-3-phosphate dehydrogenase [NAD(P)+], gene gpsA (WRi_007450), UniProt C0R3K2, EC 1.1.1.94
  dihydroxyacetone phosphate + NADH + H(+) => sn-glycerol 3-phosphate + NAD(+) [RHEA:11092]
  dihydroxyacetone phosphate + NADPH + H(+) => sn-glycerol 3-phosphate + NADP(+) [RHEA:11096]
  Location: Cytoplasm
  Evidence for the pathway: by sequence model
